# xylan 1,4-beta-xylosidase
KEGG ortholog K22268
Symbol: xylA
EC: 3.2.1.37

Reactions catalysed
- D-Xylose + 1,4-beta-D-Xylan <=> 1,4-beta-D-Xylan + H2O (R01433)

Pathways
- Amino sugar and nucleotide sugar metabolism (map00520)
- Metabolic pathways (map01100)

Functional classification
- Enzymes > 3. Hydrolases > 3.2  Glycosylases > 3.2.1  Glycosidases, i.e. enzymes that hydrolyse O- and S-glycosyl compounds > 3.2.1.37  xylan 1,4-beta-xylosidase

Cross-references
- GO: 0009044
- CAZy: GH52

References
- Baba T et al. Identification and characterization of clustered genes for thermostable xylan-degrading enzymes, beta-xylosidase and xylanase, of Bacillus stearothermophilus 21. Appl Environ Microbiol 60:2252-8 (1994) PMID:8074507
